Compound: 5-Hydroxy-2-oxo-4-ureido-2,5-dihydro-1H-imidazole-5-carboxylate
KEGG compound C12248
Also called: 2-Oxo-4-hydroxy-4-carboxy-5-ureidoimidazoline

Properties:
  Formula: C5H6N4O5
  Exact mass: 202.0338
  Mol weight: 202.13

Reactions:
  5-Hydroxyisourate + H2O <=> 5-Hydroxy-2-oxo-4-ureido-2,5-dihydro-1H-imidazole-5-carboxylate (R06601, EC 3.5.2.17)
  5-Hydroxy-2-oxo-4-ureido-2,5-dihydro-1H-imidazole-5-carboxylate <=> (S)-Allantoin + CO2 (R06604, EC 4.1.1.97)
  5-Hydroxy-2-oxo-4-ureido-2,5-dihydro-1H-imidazole-5-carboxylate + H+ <=> (R)(-)-Allantoin + CO2 (R06605)

Pathways:
  Purine metabolism (map00230)
  Metabolic pathways (map01100)
  Microbial metabolism in diverse environments (map01120)

Modules:
  Purine degradation, xanthine => urea (M00546)

Cross-references:
  PubChem: 14393
  ChEBI: 31132
  KNApSAcK: C00007532
  J-GLOBAL: J861.997B
